Organism: Homo sapiens

Regulation collected from pathway and interaction resources:
IL2 (Interleukin-2) acts on [this complex] [CellChatDB, DLRP, HPMR, ICELLNET; PMID 15265897, 15546386]

Intercellular roles and location: adhesion, cell adhesion, cell surface, extracellular, plasma membrane, plasma membrane transmembrane, receptor, transmembrane

Target: IL2RA+IL2RB+IL2RG
Identifier: complex of P01589_P14784_P31785